Category: Hypomagnesemia 2, renal
Organism: Homo sapiens
Source: DisGeNet, disease

Members (2):
- FXYD2, HNF1B